Curated chemical-gene interactions, Comparative Toxicogenomics Database (part 3 of 11)
Organism: Homo sapiens

- artenimol inhibits the reaction [the compound results in decreased expression of CPT1A mRNA] (PMID 27939985)
- artenimol inhibits the reaction [the compound results in decreased expression of CPT1A protein] (PMID 27939985)
- NR1H4 protein inhibits the reaction [the compound results in decreased expression of CPT1A mRNA] (PMID 27939985)
- NR1H4 protein inhibits the reaction [the compound results in decreased expression of CPT1A protein] (PMID 27939985)
- obeticholic acid inhibits the reaction [the compound results in decreased expression of CPT1A protein] (PMID 27939985)
- [[Gasoline co-treated with the compound] results in increased abundance of [Particulate Matter co-treated with Polycyclic Aromatic Hydrocarbons]] which results in increased expression of CPT2 mRNA (PMID 29432896)
- [[Gasoline co-treated with the compound] results in increased abundance of [Particulate Matter co-treated with Polycyclic Aromatic Hydrocarbons]] which results in increased expression of CREG1 mRNA (PMID 29432896)
- 6-chloro-2,3,4,9-tetrahydro-1H-carbazole-1-carboxamide promotes the reaction [the compound results in increased expression of CRP protein] (PMID 27989594)
- salvianolic acid B inhibits the reaction [the compound results in increased expression of CRP protein] (PMID 27989594)
- the compound promotes the reaction [FMR1 5' UTR mutant form results in decreased activity of CS protein] (PMID 27385396)
- [[Gasoline co-treated with the compound] results in increased abundance of [Particulate Matter co-treated with Polycyclic Aromatic Hydrocarbons]] which results in increased expression of CSK mRNA (PMID 29432896)
- [[Gasoline co-treated with the compound] results in increased abundance of [Particulate Matter co-treated with Polycyclic Aromatic Hydrocarbons]] which results in increased expression of CST3 mRNA (PMID 29432896)
- [[Gasoline co-treated with the compound] results in increased abundance of [Particulate Matter co-treated with Polycyclic Aromatic Hydrocarbons]] which results in decreased expression of CSTF3 mRNA (PMID 29432896)
- CTNNB1 gene mutant form affects the susceptibility to the compound (PMID 25822088)
- the compound results in increased expression of and affects the localization of CTNNB1 protein (PMID 26014148)
- the compound results in increased expression of and results in decreased phosphorylation of CTNNB1 protein (PMID 30567741)
- PPP2CA protein affects the reaction [the compound affects the localization of CTNNB1 protein] (PMID 30567741)
- PPP2CA protein affects the reaction [the compound results in increased expression of and results in decreased phosphorylation of CTNNB1 protein] (PMID 30567741)
- PPP2R5A protein affects the reaction [the compound affects the localization of CTNNB1 protein] (PMID 30567741)
- PPP2R5A protein affects the reaction [the compound results in increased expression of and results in decreased phosphorylation of CTNNB1 protein] (PMID 30567741)
- [[Gasoline co-treated with the compound] results in increased abundance of [Particulate Matter co-treated with Polycyclic Aromatic Hydrocarbons]] which results in increased expression of CTSH mRNA (PMID 29432896)
- [[Gasoline co-treated with the compound] results in increased abundance of [Particulate Matter co-treated with Polycyclic Aromatic Hydrocarbons]] which results in increased expression of CTSL mRNA (PMID 29432896)
- [Folic Acid co-treated with the compound] results in decreased expression of CTXN3 mRNA (PMID 25566775)
- the compound inhibits the reaction [sodium arsenite results in increased expression of CXCL8 mRNA] (PMID 18182400)
- isosakuranetin inhibits the reaction [the compound results in increased secretion of CXCL8 protein] (PMID 28013186)
- poncirin inhibits the reaction [the compound results in increased secretion of CXCL8 protein] (PMID 28013186)
- [[Gasoline co-treated with the compound] results in increased abundance of [Particulate Matter co-treated with Polycyclic Aromatic Hydrocarbons]] which results in increased expression of CYBA mRNA (PMID 29432896)
- [[Gasoline co-treated with the compound] results in increased abundance of [Particulate Matter co-treated with Polycyclic Aromatic Hydrocarbons]] which results in decreased expression of CYBRD1 mRNA (PMID 29432896)
- [[Gasoline co-treated with the compound] results in increased abundance of [Particulate Matter co-treated with Polycyclic Aromatic Hydrocarbons]] which results in increased expression of CYGB mRNA (PMID 29432896)
- [2-amino-1-methyl-6-phenylimidazo(4,5-b)pyridine co-treated with the compound] results in increased activity of CYP19A1 protein (PMID 32113805)
- [[Gasoline co-treated with the compound] results in increased abundance of [Particulate Matter co-treated with Polycyclic Aromatic Hydrocarbons]] which results in increased expression of CYP1A1 mRNA (PMID 29432896)
- [[Gasoline co-treated with the compound] results in increased abundance of [Particulate Matter co-treated with Polycyclic Aromatic Hydrocarbons]] which results in increased expression of CYP1B1 mRNA (PMID 29432896)
- allyl sulfide inhibits the reaction [the compound results in increased expression of CYP2A6 mRNA] (PMID 22530035)
- allyl sulfide inhibits the reaction [the compound results in increased expression of CYP2A6 protein] (PMID 22530035)
- Ascorbic Acid inhibits the reaction [the compound results in increased expression of CYP2A6 mRNA] (PMID 22530035)
- Ascorbic Acid inhibits the reaction [the compound results in increased expression of CYP2A6 protein] (PMID 22530035)
- [CYP2E1 protein results in increased metabolism of the compound] promotes the reaction [the compound results in increased expression of CYP2A6] (PMID 22530035)
- [[the compound affects the activity of CYP2E1 protein] which affects the localization of NFE2L2 protein] which results in increased expression of CYP2A6 (PMID 22530035)
- [the compound affects the localization of NFE2L2 protein] which results in increased expression of CYP2A6 (PMID 22530035)
- Staurosporine inhibits the reaction [the compound results in increased expression of CYP2A6 mRNA] (PMID 22530035)
- Staurosporine inhibits the reaction [the compound results in increased expression of CYP2A6 protein] (PMID 22530035)
- U 0126 inhibits the reaction [the compound results in increased expression of CYP2A6 mRNA] (PMID 22530035)
- U 0126 inhibits the reaction [the compound results in increased expression of CYP2A6 protein] (PMID 22530035)
- Corticosterone promotes the reaction [the compound results in increased expression of CYP2B6 mRNA] (PMID 35301062)
- Corticosterone promotes the reaction [the compound results in increased expression of CYP2D6 mRNA] (PMID 35301062)
- 2-amino-1-methyl-6-phenylimidazo(4,5-b)pyridine promotes the reaction [the compound results in increased expression of CYP2E1 mRNA] (PMID 29362861)
- 4-(4-fluorophenyl)-2-(4-hydroxyphenyl)-5-(4-pyridyl)imidazole inhibits the reaction [the compound results in increased expression of CYP2E1 mRNA] (PMID 28385499)
- 4-(4-fluorophenyl)-2-(4-hydroxyphenyl)-5-(4-pyridyl)imidazole inhibits the reaction [the compound results in increased expression of CYP2E1 protein] (PMID 28385499)
- Acetylcysteine inhibits the reaction [the compound results in increased expression of CYP2E1 mRNA] (PMID 35713687)
- allyl sulfide inhibits the reaction [the compound results in increased expression of CYP2E1 protein] (PMID 22138249)
- [Arachidonic Acid co-treated with ferric nitrilotriacetate co-treated with the compound] results in increased expression of CYP2E1 protein (PMID 17034788)
- [[Arachidonic Acid co-treated with ferric nitrilotriacetate co-treated with the compound] results in increased expression of CYP2E1 protein] which results in increased expression of KRT18 protein (PMID 17034788)
- [[Arachidonic Acid co-treated with ferric nitrilotriacetate co-treated with the compound] results in increased expression of CYP2E1 protein] which results in increased expression of KRT8 protein (PMID 17034788)
- benzyloxycarbonylvalyl-alanyl-aspartyl fluoromethyl ketone affects the reaction [FXN protein affects the reaction [CYP2E1 protein affects the susceptibility to the compound]] (PMID 33017621)
- Betaine promotes the reaction [the compound results in increased expression of CYP2E1] (PMID 21352821)
- Catechin inhibits the reaction [the compound results in increased expression of CYP2E1] (PMID 21352821)
- Corticosterone promotes the reaction [the compound results in increased expression of CYP2E1 mRNA] (PMID 35301062)
- CYP2E1 gene polymorphism affects the susceptibility to the compound (PMID 20171022)
- CYP2E1 protein affects the reaction [the compound affects the expression of FXN protein] (PMID 33017621)
- CYP2E1 protein affects the reaction [the compound results in decreased expression of DBN1 mRNA] (PMID 28385499)
- CYP2E1 protein affects the reaction [the compound results in decreased expression of PPARA mRNA] (PMID 28385499)
- CYP2E1 protein affects the reaction [the compound results in decreased expression of SYP mRNA] (PMID 28385499)
- CYP2E1 protein affects the susceptibility to the compound (PMID 33017621)
- [CYP2E1 protein affects the susceptibility to the compound] which affects the expression of FXN protein (PMID 33017621)
- [CYP2E1 protein affects the susceptibility to the compound] which affects the expression of GPX4 protein (PMID 33017621)
- [CYP2E1 protein affects the susceptibility to the compound] which affects the expression of SLC7A11 protein (PMID 33017621)
- [CYP2E1 protein affects the susceptibility to the compound] which affects the expression of VDAC2 protein (PMID 33017621)
- CYP2E1 protein promotes the reaction [the compound results in decreased phosphorylation of MAPK1 protein] (PMID 32237978)
- CYP2E1 protein promotes the reaction [the compound results in decreased phosphorylation of MAPK3 protein] (PMID 32237978)
- CYP2E1 protein promotes the reaction [the compound results in increased expression of GCLC mRNA] (PMID 19133322)
- CYP2E1 protein results in increased metabolism of the compound (PMID 10573527, 10826103, 12464242)
- [CYP2E1 protein results in increased metabolism of the compound] which results in decreased abundance of Glutathione (PMID 10573527)
- [CYP2E1 protein results in increased metabolism of the compound] which results in increased abundance of Acetaldehyde (PMID 18845238)
- [CYP2E1 protein results in increased metabolism of the compound] which results in increased abundance of Nitric Oxide (PMID 18845238)
- [CYP2E1 protein results in increased metabolism of the compound] which results in increased abundance of Reactive Oxygen Species (PMID 18845238)
- CYP2E1 protein results in increased susceptibility to the compound (PMID 8798623)
- diallyl disulfide inhibits the reaction [the compound results in increased expression of and results in increased activity of CYP2E1 protein] (PMID 19325051)
- erastin affects the reaction [CYP2E1 protein affects the susceptibility to the compound] (PMID 33017621)
- [the compound affects the activity of CYP2E1 protein] which affects the localization of NFE2L2 protein (PMID 22530035)
- the compound affects the reaction [CYP2E1 protein results in increased metabolism of Dimethylnitrosamine] (PMID 16235733)
- the compound affects the reaction [CYP2E1 protein results in increased susceptibility to Acetaminophen] (PMID 11212141)
- [the compound co-treated with CYP2E1 protein] results in increased abundance of Reactive Oxygen Species (PMID 22222162)
- [the compound co-treated with CYP2E1 protein] results in increased phosphorylation of EGFR protein (PMID 22222162)
- the compound inhibits the reaction [Carbon Tetrachloride inhibits the reaction [CYP2E1 protein results in increased oxidation of 4-nitrophenol]] (PMID 8531136)
- the compound inhibits the reaction [Cycloheximide results in increased degradation of CYP2E1 protein] (PMID 9143349)
- the compound inhibits the reaction [CYP2E1 protein results in decreased phosphorylation of MAPK1 protein] (PMID 32237978)
- the compound inhibits the reaction [CYP2E1 protein results in decreased phosphorylation of MAPK3 protein] (PMID 32237978)
- the compound promotes the reaction [2-amino-1-methyl-6-phenylimidazo(4,5-b)pyridine results in increased expression of CYP2E1 mRNA] (PMID 29362861)
- the compound promotes the reaction [CYP2E1 protein results in increased oxidation of 4-nitrophenol] (PMID 8074729, 8531136)
- the compound promotes the reaction [CYP2E1 protein results in increased oxidation of aniline] (PMID 8074729)
- the compound promotes the reaction [CYP2E1 protein results in increased oxidation of Dimethylnitrosamine] (PMID 8074729)
- the compound results in increased expression of and results in increased activity of CYP2E1 protein (PMID 15802389, 18845238, 19325051)
- ferrostatin-1 affects the reaction [CYP2E1 protein affects the susceptibility to the compound] (PMID 33017621)
- Fomepizole inhibits the reaction [[CYP2E1 protein results in increased metabolism of the compound] which results in increased abundance of Reactive Oxygen Species] (PMID 18845238)
- FXN protein affects the reaction [CYP2E1 protein affects the susceptibility to the compound] (PMID 33017621)
- FXN protein affects the reaction [[CYP2E1 protein affects the susceptibility to the compound] which affects the expression of GPX4 protein] (PMID 33017621)
- FXN protein affects the reaction [[CYP2E1 protein affects the susceptibility to the compound] which affects the expression of SLC7A11 protein] (PMID 33017621)
- FXN protein affects the reaction [[CYP2E1 protein affects the susceptibility to the compound] which affects the expression of VDAC2 protein] (PMID 33017621)
- FXN protein affects the reaction [ferrostatin-1 affects the reaction [CYP2E1 protein affects the susceptibility to the compound]] (PMID 33017621)
- HECTD4 protein promotes the reaction [the compound results in increased expression of CYP2E1 mRNA] (PMID 35713687)
- Hemin inhibits the reaction [the compound results in increased expression of and results in increased activity of CYP2E1 protein] (PMID 19325051)
- [Plant Extracts results in increased abundance of Polyphenols] inhibits the reaction [the compound results in increased expression of CYP2E1 protein] (PMID 19778255)
- PPP2CA protein affects the reaction [the compound results in increased expression of CYP2E1 protein] (PMID 30567741)
- PPP2R5A protein affects the reaction [the compound results in increased expression of CYP2E1 mRNA] (PMID 30567741)
- PPP2R5A protein affects the reaction [the compound results in increased expression of CYP2E1 protein] (PMID 30567741)
- Quercetin inhibits the reaction [the compound results in increased expression of and results in increased activity of CYP2E1 protein] (PMID 19325051)
- rhoifolin inhibits the reaction [the compound results in increased expression of CYP2E1 protein] (PMID 35685625)
- Silymarin inhibits the reaction [the compound results in increased expression of CYP2E1 protein] (PMID 19778255)
- Sirolimus affects the reaction [FXN protein affects the reaction [CYP2E1 protein affects the susceptibility to the compound]] (PMID 33017621)
- Tetradecanoylphorbol Acetate promotes the reaction [CYP2E1 protein results in increased susceptibility to the compound] (PMID 8798623)
- tricarbonyldichlororuthenium (II) dimer inhibits the reaction [the compound results in increased activity of CYP2E1 protein] (PMID 19325051)
- U 0126 inhibits the reaction [the compound results in increased expression of CYP2E1 mRNA] (PMID 28385499)
- U 0126 inhibits the reaction [the compound results in increased expression of CYP2E1 protein] (PMID 28385499)
- zinc protoporphyrin inhibits the reaction [Quercetin inhibits the reaction [the compound results in increased expression of and results in increased activity of CYP2E1 protein]] (PMID 19325051)
- zinc protoporphyrin inhibits the reaction [tricarbonyldichlororuthenium (II) dimer inhibits the reaction [the compound results in increased activity of CYP2E1 protein]] (PMID 19325051)
- 2-chloro-5-nitrobenzanilide promotes the reaction [the compound results in decreased expression of CYP4F2 protein] (PMID 28062356)
- alpha-Tocopherol inhibits the reaction [the compound results in decreased expression of CYP4F2 protein] (PMID 28062356)
- [[Gasoline co-treated with the compound] results in increased abundance of [Particulate Matter co-treated with Polycyclic Aromatic Hydrocarbons]] which results in decreased expression of CYP4X1 mRNA (PMID 29432896)
- [[Gasoline co-treated with the compound] results in increased abundance of [Particulate Matter co-treated with Polycyclic Aromatic Hydrocarbons]] which results in increased expression of CYSRT1 mRNA (PMID 29432896)
- [[Gasoline co-treated with the compound] results in increased abundance of [Particulate Matter co-treated with Polycyclic Aromatic Hydrocarbons]] which results in increased expression of DAG1 mRNA (PMID 29432896)
- [[Gasoline co-treated with the compound] results in increased abundance of [Particulate Matter co-treated with Polycyclic Aromatic Hydrocarbons]] which results in increased expression of DAPK3 mRNA (PMID 29432896)
- the compound inhibits the reaction [pirinixic acid results in increased expression of DBN1 mRNA] (PMID 28385499)
- [[Gasoline co-treated with the compound] results in increased abundance of [Particulate Matter co-treated with Polycyclic Aromatic Hydrocarbons]] which results in decreased expression of DCBLD2 mRNA (PMID 29432896)
- [[Gasoline co-treated with the compound] results in increased abundance of [Particulate Matter co-treated with Polycyclic Aromatic Hydrocarbons]] which results in increased expression of DDIT3 mRNA (PMID 29432896)
- Resveratrol inhibits the reaction [the compound results in increased expression of DDIT3 protein] (PMID 24224909)
- [the compound co-treated with Folic Acid] results in increased expression of DDIT4 mRNA (PMID 23378141)
- [[Gasoline co-treated with the compound] results in increased abundance of [Particulate Matter co-treated with Polycyclic Aromatic Hydrocarbons]] which results in decreased expression of DDIT4 mRNA (PMID 29432896)
- [[Gasoline co-treated with the compound] results in increased abundance of [Particulate Matter co-treated with Polycyclic Aromatic Hydrocarbons]] which results in increased expression of DDX41 mRNA (PMID 29432896)
- DEK protein results in increased secretion of the compound (PMID 28558019)
- [[Gasoline co-treated with the compound] results in increased abundance of [Particulate Matter co-treated with Polycyclic Aromatic Hydrocarbons]] which results in decreased expression of DEPDC1B mRNA (PMID 29432896)
- PER1 protein promotes the reaction [the compound results in increased expression of DGAT2 mRNA] (PMID 24144995)
- the compound inhibits the reaction [DKK1 protein results in decreased activity of GPT protein] (PMID 30976847)
- [[Gasoline co-treated with the compound] results in increased abundance of [Particulate Matter co-treated with Polycyclic Aromatic Hydrocarbons]] which results in decreased expression of DKK1 mRNA (PMID 29432896)
- [[Gasoline co-treated with the compound] results in increased abundance of [Particulate Matter co-treated with Polycyclic Aromatic Hydrocarbons]] which results in decreased expression of DLEU1 mRNA (PMID 29432896)
- [[Gasoline co-treated with the compound] results in increased abundance of [Particulate Matter co-treated with Polycyclic Aromatic Hydrocarbons]] which results in decreased expression of DLGAP5 mRNA (PMID 29432896)
- [[Gasoline co-treated with the compound] results in increased abundance of [Particulate Matter co-treated with Polycyclic Aromatic Hydrocarbons]] which results in increased expression of DLL1 mRNA (PMID 29432896)
- [the compound co-treated with Folic Acid] results in increased expression of DNAH11 mRNA (PMID 23378141)
- Silybin inhibits the reaction [the compound results in increased expression of DNM1L protein] (PMID 35158046)
- [[Gasoline co-treated with the compound] results in increased abundance of [Particulate Matter co-treated with Polycyclic Aromatic Hydrocarbons]] which results in decreased expression of DPAGT1 mRNA (PMID 29432896)
- [[Gasoline co-treated with the compound] results in increased abundance of [Particulate Matter co-treated with Polycyclic Aromatic Hydrocarbons]] which results in decreased expression of DPYSL2 mRNA (PMID 29432896)
- [[Gasoline co-treated with the compound] results in increased abundance of [Particulate Matter co-treated with Polycyclic Aromatic Hydrocarbons]] which results in increased expression of DSP mRNA (PMID 29432896)
- [the compound co-treated with Folic Acid] results in increased expression of DST mRNA (PMID 23378141)
- [the compound co-treated with Folic Acid] results in increased expression of DUSP10 mRNA (PMID 23378141)
- [[Gasoline co-treated with the compound] results in increased abundance of [Particulate Matter co-treated with Polycyclic Aromatic Hydrocarbons]] which results in increased expression of DYNC2I2 mRNA (PMID 29432896)
- [[Gasoline co-treated with the compound] results in increased abundance of [Particulate Matter co-treated with Polycyclic Aromatic Hydrocarbons]] which results in decreased expression of E2F2 mRNA (PMID 29432896)
- [[Gasoline co-treated with the compound] results in increased abundance of [Particulate Matter co-treated with Polycyclic Aromatic Hydrocarbons]] which results in increased expression of ECH1 mRNA (PMID 29432896)
- [[Gasoline co-treated with the compound] results in increased abundance of [Particulate Matter co-treated with Polycyclic Aromatic Hydrocarbons]] which results in decreased expression of EEF1AKMT3 mRNA (PMID 29432896)
- [[Gasoline co-treated with the compound] results in increased abundance of [Particulate Matter co-treated with Polycyclic Aromatic Hydrocarbons]] which results in decreased expression of EFEMP1 mRNA (PMID 29432896)
- Colforsin inhibits the reaction [the compound results in increased expression of EGR1 mRNA] (PMID 29802914)
- Colforsin inhibits the reaction [the compound results in increased expression of EGR1 protein] (PMID 29802914)
- EGR1 protein promotes the reaction [the compound results in decreased expression of HSD11B2 mRNA] (PMID 29802914)
- EGR1 protein promotes the reaction [the compound results in decreased expression of HSD11B2 protein] (PMID 29802914)
- EGR1 protein results in increased susceptibility to the compound (PMID 29802914)
- the compound inhibits the reaction [Colforsin results in decreased expression of EGR1 mRNA] (PMID 29802914)
- the compound inhibits the reaction [Colforsin results in decreased expression of EGR1 protein] (PMID 29802914)
- the compound promotes the reaction [EGR1 protein results in decreased expression of HSD11B2 mRNA] (PMID 29802914)
- the compound promotes the reaction [EGR1 protein results in decreased expression of HSD11B2 protein] (PMID 29802914)
- [[Gasoline co-treated with the compound] results in increased abundance of [Particulate Matter co-treated with Polycyclic Aromatic Hydrocarbons]] which results in increased expression of EGR1 mRNA (PMID 29432896)
- [[Gasoline co-treated with the compound] results in increased abundance of [Particulate Matter co-treated with Polycyclic Aromatic Hydrocarbons]] which results in increased expression of EHD2 mRNA (PMID 29432896)
- [[Gasoline co-treated with the compound] results in increased abundance of [Particulate Matter co-treated with Polycyclic Aromatic Hydrocarbons]] which results in increased expression of EIF1 mRNA (PMID 29432896)
- Resveratrol inhibits the reaction [the compound results in increased expression of EIF2AK3 protein modified form] (PMID 24224909)
- [[Gasoline co-treated with the compound] results in increased abundance of [Particulate Matter co-treated with Polycyclic Aromatic Hydrocarbons]] which results in decreased expression of EIF2B2 mRNA (PMID 29432896)
- Resveratrol inhibits the reaction [the compound results in increased expression of EIF2S1 protein modified form] (PMID 24224909)
- [[Gasoline co-treated with the compound] results in increased abundance of [Particulate Matter co-treated with Polycyclic Aromatic Hydrocarbons]] which results in increased expression of EIF6 mRNA (PMID 29432896)
- [the compound co-treated with Folic Acid] results in increased expression of ELF3 mRNA (PMID 23378141)
- [[Gasoline co-treated with the compound] results in increased abundance of [Particulate Matter co-treated with Polycyclic Aromatic Hydrocarbons]] which results in increased expression of ELF3 mRNA (PMID 29432896)
- [[Gasoline co-treated with the compound] results in increased abundance of [Particulate Matter co-treated with Polycyclic Aromatic Hydrocarbons]] which results in increased expression of ELMO3 mRNA (PMID 29432896)
- [[Gasoline co-treated with the compound] results in increased abundance of [Particulate Matter co-treated with Polycyclic Aromatic Hydrocarbons]] which results in decreased expression of ELOVL6 mRNA (PMID 29432896)
- [[Gasoline co-treated with the compound] results in increased abundance of [Particulate Matter co-treated with Polycyclic Aromatic Hydrocarbons]] which results in increased expression of ELP6 mRNA (PMID 29432896)
- [[Gasoline co-treated with the compound] results in increased abundance of [Particulate Matter co-treated with Polycyclic Aromatic Hydrocarbons]] which results in increased expression of EPAS1 mRNA (PMID 29432896)
- [[Gasoline co-treated with the compound] results in increased abundance of [Particulate Matter co-treated with Polycyclic Aromatic Hydrocarbons]] which results in increased expression of EPB41L4A-AS1 mRNA (PMID 29432896)
- [[Gasoline co-treated with the compound] results in increased abundance of [Particulate Matter co-treated with Polycyclic Aromatic Hydrocarbons]] which results in decreased expression of EPM2AIP1 mRNA (PMID 29432896)
- Resveratrol inhibits the reaction [the compound results in increased expression of ERN1 protein modified form] (PMID 24224909)
- [the compound co-treated with Folic Acid] results in increased expression of ERO1A mRNA (PMID 23378141)
- [[Gasoline co-treated with the compound] results in increased abundance of [Particulate Matter co-treated with Polycyclic Aromatic Hydrocarbons]] which results in decreased expression of ERRFI1 mRNA (PMID 29432896)
- [the compound co-treated with Folic Acid] results in increased expression of ERV3-1 mRNA (PMID 23378141)
- ESR1 promotes the reaction [the compound results in increased expression of and results in increased activity of RUNX2 protein] (PMID 32198086)
- [the compound co-treated with Folic Acid] results in increased expression of ESRP1 mRNA (PMID 23378141)
- [[Gasoline co-treated with the compound] results in increased abundance of [Particulate Matter co-treated with Polycyclic Aromatic Hydrocarbons]] which results in increased expression of ETS1 mRNA (PMID 29432896)
- [[Gasoline co-treated with the compound] results in increased abundance of [Particulate Matter co-treated with Polycyclic Aromatic Hydrocarbons]] which results in increased expression of EXOC3 mRNA (PMID 29432896)
- [[Gasoline co-treated with the compound] results in increased abundance of [Particulate Matter co-treated with Polycyclic Aromatic Hydrocarbons]] which results in increased expression of F2RL1 mRNA (PMID 29432896)
- [[Gasoline co-treated with the compound] results in increased abundance of [Particulate Matter co-treated with Polycyclic Aromatic Hydrocarbons]] which results in increased expression of F3 mRNA (PMID 29432896)
- [[Gasoline co-treated with the compound] results in increased abundance of [Particulate Matter co-treated with Polycyclic Aromatic Hydrocarbons]] which results in increased expression of FAAP100 mRNA (PMID 29432896)
- [[Gasoline co-treated with the compound] results in increased abundance of [Particulate Matter co-treated with Polycyclic Aromatic Hydrocarbons]] which results in increased expression of FAAP20 mRNA (PMID 29432896)
- [[Gasoline co-treated with the compound] results in increased abundance of [Particulate Matter co-treated with Polycyclic Aromatic Hydrocarbons]] which results in decreased expression of FAM111A mRNA (PMID 29432896)
- [the compound co-treated with Folic Acid] results in increased expression of FAM13A mRNA (PMID 23378141)
- [[Gasoline co-treated with the compound] results in increased abundance of [Particulate Matter co-treated with Polycyclic Aromatic Hydrocarbons]] which results in increased expression of FAM167A mRNA (PMID 29432896)

Compound: Ethanol (MeSH D000431)
